Interplay between noncoding RNA and YAP/TAZ signaling in cancers: molecular functions and mechanisms
The interplay between noncoding RNA and YAP/TAZ signaling in cancers: molecular functions and mechanisms. Yirao Zhang, et al. J Exp Clin Cancer Res. 2022;41:202. PMC9199231, F1

Pathway crosstalk regulates YAP and TAZ YAP/TAZ signaling is mainly regulated by the Hippo signaling pathway. Activation of the Hippo pathway is associated with phosphorylation of the core Hippo kinases MST1/2 and LATS1/2, and their cofactors SAV1 and MOB. Phosphorylated YAP/TAZ are exported from the nucleus and degraded in the cytoplasm. When these kinases are inactive, YAP/TAZ accumulate in the nucleus, bind to transcription factors, and promote the expression of target genes. Additional regulators that compose the Hippo pathway have been identified. Moreover, YAP/TAZ signaling is related to mechanotransduction pathways and is regulated by mechanical forces through the actin cytoskeleton

Text mining of the figure suggests these Homo sapiens genes: NLK, AJUBA, ACTL6A, VGLL4, SAV1, MST1, RHO
